ITPA
Organism: Homo sapiens
Identifier: Q9BY32
Protein name: Inosine triphosphate pyrophosphatase

Regulation collected from pathway and interaction resources:
ESR1 (Estrogen receptor) induces transcription of ITPA [HTRI, HTRIdb, DoRothEA confidence D; PMID 20034404]
Binding partners, no direction known: ITPA [HINT, HuRI, IntAct; PMID 17138556, 25416956, 32296183]

Intercellular roles and location: intracellular